Organism: Bacillus subtilis subsp. subtilis str. 168
Source: Abasy Atlas

Activated targets (4):
- maeA (BSU37050), NAD-dependent malic enzyme (conversion of malate into pyruvate): weak evidence
- ywkB (BSU37040), transporter: weak evidence
- yflS (BSU07570), malate transporter YflS: weak evidence
- maeN (BSU31580), Na(+)-malate symporter: weak evidence

Regulon: malR regulon
Regulator gene: BSU31530, two-component response regulator for malate metabolism [MaeL]
